A KEGG ortholog group

Reactions catalysed:
- Propane-1,2-diol <=> Propanal + H2O (R02376)

Pathways:
- Propanoate metabolism (map00640)
- Metabolic pathways (map01100)

Functional classification:
- Enzymes > 4. Lyases > 4.2  Carbon-oxygen lyases > 4.2.1  Hydro-lyases > 4.2.1.28  propanediol dehydratase

Name of this ortholog: propanediol dehydratase medium subunit
KEGG ortholog K13919
Symbol: pduD
EC: 4.2.1.28

Cross-references:
- GO: 0050215

References:
- Bobik TA et al. The propanediol utilization (pdu) operon of Salmonella enterica serovar Typhimurium LT2 includes genes necessary for formation of polyhedral organelles involved in coenzyme B(12)-dependent 1, 2-propanediol degradation. J Bacteriol 181:5967-75 (1999) doi:10.1128/JB.181.19.5967-5975.1999
- Xue J et al. Exogenous or L-rhamnose-derived 1,2-propanediol is metabolized via a pduD-dependent pathway in Listeria innocua. Appl Environ Microbiol 74:7073-9 (2008) doi:10.1128/AEM.01074-08
